Reaction: 2-epi-5-epi-valiolone-7-phosphate 2-epimerase
KEGG reaction R11081

## Equation
2-epi-5-epi-Valiolone 7-phosphate <=> 5-epi-Valiolone 7-phosphate

## Compounds
  2-epi-5-epi-Valiolone 7-phosphate (C17692, C7H13O9P)
  5-epi-Valiolone 7-phosphate (C17693, C7H13O9P)

## Substrate-product pairs
  2-epi-5-epi-Valiolone 7-phosphate / 5-epi-Valiolone 7-phosphate (RC01519)

## Pathways
  Acarbose and validamycin biosynthesis (map00525)
  Metabolic pathways (map01100)
  Biosynthesis of secondary metabolites (map01110)

## Modules
  Acarbose biosynthesis, sedoheptulopyranose-7P => acarbose (M00814)

## Enzymes
  2-epi-5-epi-valiolone 7-phosphate 2-epimerase (EC 5.1.3.35)

## Orthologs
  2-epi-5-epi-valiolone 7-phosphate 2-epimerase (acbO, K19974)

## Cross-references
  RHEA: 46935
